L-kynurenine degradation in Scheffersomyces stipitis (strain ATCC 58785 / CBS 6054 / NBRC 10063 / NRRL Y-11545) (Yeast) (Pichia stipitis)

Class: Amino-acid degradation

Sub-pathway: L-alanine and anthranilate from L-kynurenine
Step 1 of 1: Kynureninase, gene BNA5, UniProt A3LQD7, EC 3.7.1.3
  L-kynurenine + H2O = anthranilate + L-alanine + H(+) [RHEA:16813]
  3-hydroxy-L-kynurenine + H2O = 3-hydroxyanthranilate + L-alanine + H(+) [RHEA:25143]
  Cofactors: pyridoxal 5'-phosphate
  Location: Cytoplasm
  Function: Catalyzes the cleavage of L-kynurenine (L-Kyn) and L-3-hydroxykynurenine (L-3OHKyn) into anthranilic acid (AA) and 3-hydroxyanthranilic acid (3-OHAA), respectively.
  Evidence for the pathway: by sequence model
